Curated chemical-gene interactions, Comparative Toxicogenomics Database
Organism: organism not stated

Interactions in context:
- the compound binds to and results in decreased activity of DRD3 protein (PMID 15858839, 16205781, 19217379)

Compound: NGB 2904 (MeSH C116818)
